A compound

Properties
* Formula: C37H54O11
* Exact mass: 674.3666
* Mol weight: 674.82

Classification
* Phytochemical compounds > Terpenoids > Triterpenoids (C30) > Others

The compound described above: Cimicifugoside
KEGG compound C08935

Cross-references
* CAS: 66176-93-0
* PubChem: 11127
* ChEBI: 3700
* KNApSAcK: C00003509
* J-GLOBAL: J20.294K
